Text mining of the figure suggests these Homo sapiens genes: GAS6, RHOG, CD14, CD36, CR1, LAMP2

Caption: Stages of apoptotic cell engulfment and associated cell signaling events that regulate each stage. The four stages of apoptotic cell clearance are shown, with some of the specific key signaling players identified. The “find-me” step occurs when apoptotic cells release soluble chemoattractants that promote chemotaxis of phagocytes via corresponding receptors on the phagocyte. The broken line from LPC to G2A indicates uncertainty of direct ligand–receptor interaction. The “eat-me” stage is characterized by the appearance of ligands on the surface of the dying cell that mark it as a target to be engulfed by phagocytes bearing appropriate DAMP or PtdSer recognition receptors. The “engulfment” stage occurs when signaling downstream of the apoptotic cell recognition receptors stimulates Rac-dependent cytoskeletal rearrangement and formation of the phagocytic cup around the target and subsequent internalization. Once fully internalized, the cell corpse undergoes “processing” through the phagolysosomal pathway that results in the degradation and reprocessing of the dead cell material. DAMP, damage-associated molecular patterns; LPC, lysophosphatidylcholine; MBL, mannose-binding lectin; PS, phosphatidylserine.
Paper: Clearance of apoptotic cells: implications in health and disease. Michael R. Elliott, et al. J Cell Biol. 2010 Jun 28;189(7):1059-1070. PMC2894449, F1
Pathway figure: Stages of apoptotic cell engulfment and associated cell signaling events that regulate each stage
